Pathway figure: Life cycle and cleavage of SARS-CoV-2 and ENaC in airway cells
Paper: A Pathophysiological Model for COVID-19: Critical Importance of Transepithelial Sodium Transport upon Airway Infection. Martina Gentzsch, et al. Function (Oxf). 2020;1(2):zqaa024. PMC7662147, F2
Possible Homo sapiens genes, matched automatically to the figure's text: TMPRSS2, ACE2, FURIN, CAP1

Caption: The life cycle and cleavage of SARS-CoV-2 and ENaC in airway cells. (A). In AT2 and ciliated cells, spike proteins of the SARS-CoV-2 virion bind to ACE2. After subsequent cleavage of the spike protein by TMPRSS2, SARS-CoV-2 enters the cells through an endosomal pathway. Following the entry of the virus into the host cell, the viral RNA is released into the cytoplasm. A viral replicase assists with RNA transcription. After translation, polyproteins are cleaved by a viral protease. Following the production of SARS-CoV-2 viral proteins, nucleocapsids are assembled and packaged together with structural proteins to assemble a virus particle in the Golgi that is then released by exocytosis. Furin in the Golgi compartment may participate in proteolytic processing of the spike protein. Main therapeutic strategies aimed at preventing virus entry into host cells: Site 1: neutralizing antibodies, Site 2: inhibiting TMPRSS2 activity (nafamostat and camostat), Site 3: peptide-blocking spike protein interaction with ACE2. (B) ENaC activation in airway cells. ENaC is first cleaved in the Golgi by furin, which allows its transport to the apical membrane (inactive) where it undergoes a second cleavage (activation) by a second serine protease (channel activating protease [CAP1]) to produce an active ENaC channel. (C) In AT2 cells after SARS-CoV-2 infection, three synergistic mechanisms contribute to complete inactivation of ENaC: (1) endothelialitis of the alveolar capillaries produces a massive secretion of cytokines (“cytokine storm”) that inhibits ENaC activity at the apical membrane; (2) the multiplication of viral particles and subsequent increased concentration of viral spike proteins will compete for the cleavage of ENaC (competitive antagonism); ENaC will no longer be cleaved and can no longer be exported to the membrane; (3) the virus blocks endogenous gene transcription. (Panels B and C are adapted with permission from B.C.R.).
